Pathway: lipid IV(A) biosynthesis
Organism: Leptospira interrogans serogroup Icterohaemorrhagiae serovar copenhageni (strain Fiocruz L1-130)

Class: Glycolipid biosynthesis

Sub-pathway: lipid IV(A) from (3R)-3-hydroxytetradecanoyl-[acyl-carrier-protein] and UDP-N-acetyl-alpha-D-glucosamine
Step 2 of 6: UDP-3-O-acyl-N-acetylglucosamine deacetylase, gene lpxC (LIC_11633), UniProt Q72RV5, EC 3.5.1.108
  a UDP-3-O-[(3R)-3-hydroxyacyl]-N-acetyl-alpha-D-glucosamine + H2O = a UDP-3-O-[(3R)-3-hydroxyacyl]-alpha-D-glucosamine + acetate [RHEA:67816]
  Cofactors: Zn(2+)
  Function: Catalyzes the hydrolysis of UDP-3-O-myristoyl-N-acetylglucosamine to form UDP-3-O-myristoylglucosamine and acetate, the committed step in lipid A biosynthesis.
  Evidence for the pathway: by sequence model
